Organism: Lactobacillus fermentum IFO 3956
Source: RegPrecise 3
Regulator type: RNA regulatory element
Size: 1 genes in 1 operons
Method: comparative genomics reconstruction; positions are relative to the first gene's start codon

Regulated operons:
Operon alaS
  Element: ACACATCTGGGACAT... at -224 (score 44.8)
  alaS (LAF_0521): Alanyl-tRNA synthetase (EC 6.1.1.7)

Regulon: T-box(Ala) regulon
Biological process: Amino acid metabolism
Effector: Ala-tRNA
Regulator family: RF00230
Regulog: T-box(Ala) - Lactobacillaceae
